Organism: Escherichia coli K-12 MG1655
Source: ECMDB

Reactions of these enzymes among the pathway's metabolites:
1. Adenosine triphosphate + Water + DL-O-Phosphoserine => Hydrogen ion + Phosphate + Adenosine diphosphate + DL-O-Phosphoserine + ADP; enzyme: Phosphonates import ATP-binding protein PhnC (phnC), Phosphonates-binding periplasmic protein (phnD), Putative phosphonates transport system permease protein phnE (phnE)
2. DL-O-Phosphoserine + Water => Phosphate + L-Serine; enzyme: Phosphoserine phosphatase (serB)
3. L-Serine => Water + Hydrogen Ion + 2-Aminoacrylic acid; enzyme: L-serine dehydratase 1 (sdaA), L-serine dehydratase 2 (sdaB)
4. L-Serine => Ammonium + Pyruvic acid (PMID 21988831); enzyme: L-serine dehydratase 1 (sdaA), L-serine dehydratase 2 (sdaB)

Proteins:
D-3-phosphoglycerate dehydrogenase (serA, b2913, P0A9T0); L-serine dehydratase 1 (sdaA, b1814, P16095); L-serine dehydratase 2 (sdaB, b2797, P30744); Phosphonates import ATP-binding protein PhnC (phnC, b4106, P16677); Phosphonates-binding periplasmic protein (phnD, b4105, P16682); Phosphoserine aminotransferase (serC, b0907, P23721); Phosphoserine phosphatase (serB, b4388, P0AGB0); Putative phosphonates transport system permease protein phnE (phnE, b4104, P16683); Serine transporter (sdaC, b2796, P0AAD6); Threonine/serine transporter tdcC (tdcC, ECDH10B_3290, B1XGT1)

Metabolites:
2-Aminoacrylic acid; 2-Iminopropanoate; 3-Phosphoglycerate; ADP; Acetyl-CoA; Adenosine triphosphate; Ammonium; Carbon dioxide; Coenzyme A; DL-O-Phosphoserine; Hydrogen ion; L-Glutamate; L-Serine; NAD; NADH; Oxoglutaric acid; Phosphate; Phosphohydroxypyruvic acid; Pyruvic acid; Water

Pathway: serine biosynthesis and metabolism (PW000809)